# References for The MultiCompartment Synthetic Protocell (MCSP) Family (TC 1.D.331)

Kou, Q., C. Hu, C. Liu, Z. Ya, K. Wang, J. Zheng, and J. Liu. (2025). Advances in Multicompartment Synthetic Protocells: from Design Strategies to Biomedical Application. Small e07577. [Epub: Ahead of Print]